Pathway figure: Signalling pathways involved in CM, UM and MM oncogenesis, and regulation of HIF under hypoxia
Paper: Hypoxia-dependent drivers of melanoma progression. Simona D’Aguanno, et al. J Exp Clin Cancer Res. 2021;40:159. PMC8106186, F1
Candidate Homo sapiens genes, from OCR of the figure and alias matching: CXCR4, KIT, NRAS, NF1, PTEN, BRAF, MTOR

Caption: Signalling pathways involved in CM, UM and MM oncogenesis, and regulation of HIF under hypoxia. The G protein-coupled receptor (GPCR) and its Gα subunits GNAQ and GNA11, downstream activate MEK1/2. The C-X-C chemokine receptor 4 (CXCR4) and c-Met activate the mitogen-activated protein kinase (MAPK) signalling pathway, consisting of BRAF-MEK1/2-ERK1/2. The KIT receptor activates the PI3K/Akt/mTOR pathway, which is influenced by phosphatase and tensin homolog (PTEN), inhibiting p53. Loss of NF1 in melanoma promotes transition of RAS/GDP (inactive state) to its active state NRAS/GTP, in turn activating the BRAF-MEK1/2-ERK1/2 and PI3K/Akt/mTOR pathways. All of these pathways promote HIF-1α and HIF-2α synthesis and activity. Hypoxia drives HIF-1α and HIF-2α stabilization into the nucleus, with consequent induction of several genes involved in angiogenesis, survival, metastasization, EMT, drug resistance, vasculogenic mimicry through p300/CBP binding to HRE
